Model depicting shared cellular mechanism of eIF2A pathway dysfunction across multiple forms of dystonia
Functional Genomic Analyses of Mendelian and Sporadic Disease Identify Impaired eIF2α Signaling as a Generalizable Mechanism for Dystonia. Joseph E. Rittiner, et al. Neuron. ;92(6):1238-1251. PMC5320521, F7

Model depicting shared cellular mechanism of eIF2α pathway dysfunction across multiple forms of dystonia.

Automatic matches of the figure's words to Mus musculus gene names (unchecked): Prkra, Eif2a, Atf4
